Reaction: H+ + NADPH + O2 + beta-Eudesmol <-> H2O + NADP+ + oxidized beta-Eudesmol (SABIO-RK)

Homo sapiens: unspecific monooxygenase (EC 1.14.14.1), CYP2C19 (P33261), CYP3A4 (P08684). Source: The roles of CYP2C19 and CYP3A4 in the in vitro metabolism of β-eudesmol in human liver: Reaction phenotyping and enzyme kinetics (PMID 37902256).
  H+ + NADPH + beta-Eudesmol + O2 => H2O + oxidized beta-Eudesmol + NADP+; tissue liver